Pathway figure: Increased Tenascin C, Osteopontin and HSP90 Levels in Plasmatic Small Extracellular Vesicles of Pediatric ALK-Positive Anaplastic Large Cell Lymphoma: New Prognostic Biomarkers?
Paper: Increased Tenascin C, Osteopontin and HSP90 Levels in Plasmatic Small Extracellular Vesicles of Pediatric ALK-Positive Anaplastic Large Cell Lymphoma: New Prognostic Biomarkers?. Federica Lovisa, et al. Diagnostics (Basel). 2021 Feb;11(2):253. PMC7915848, F4a
Candidate Homo sapiens genes, from OCR of the figure and alias matching: NRP2, PTX3, C9, TNFAIP6, VEGFA, VCAN, FBLN1, OMD, VTN, TP53, FAM20A, B4GALT2, HSP90AA1, CAV1, TNC, APP, PTK2, ITGB1, HSP90B1, NCAM1, GANAB, SPP1, RPS15A, EGFR, RPS27A, JUN, HSP90AB1, C4BPB, MAPK1, HNRNPA1, LBP, STAT3, CRP, NAP1L1, SAA1, SAA2, ACAN

Caption: Pathway modules involving proteins overrepresented in S-EVs of ALCL patients highlight phosphatidylinositol 3-kinase (PI3K)/AKT signaling pathway proteins in the plasma S-EVs cargo in ALCL. (a) Pathway-derived network and (b) Reactome and Kyoto Encyclopedia of Genes and Genomes (KEGG) modules significantly enriched (FDR < 0.01) by the proteins overrepresented in ALCL S-EVs. In the network, node size indicates the protein abundance (arbitrary units ×1000) in ALCL; color shades indicate the log2 fold change (LFC) of protein abundance with respect to healthy donors (HD). Only the overexpressed proteins with average abundance ≥ 5000 in ALCL are shown. Small grey nodes represent first neighbors connecting two or more of the proteins overrepresented in ALCL S-EVs. Edges indicate different types of experiments from which the relationship was determined: expression regulation (arrow), complex (solid line) or predicted (dashed line). (c) Scatterplot showing the Spearman correlation between heat shock protein 90 isoform alpha 1 (HSP90AA1) and serum amyloid A1 (SAA1) in 20 ALCL-derived S-EVs (ρ = 0.6165, p = 0.0038). Data in arbitrary units (AU) are expressed as fold of HD. (d) Western blotting of tenascin C (TNC), osteopontin (SPP1) and HSP90 in ALCL and HD samples. Band densities were acquired using ImageJ software and expressed as a fold of HD bands’ mean density. CD9 was used as a loading control. Vertical lines were inserted to indicate repositioned gel lanes. Expression levels between ALCLs and HDs were compared by using the Mann–Whitney test.
